MNXR191794: fatty-acyl-CoA synthase system

Reaction: a (3R)-3-hydroxytetracosanoyl-[acp domain within a fatty acid synthase] = a (2E)-tetracos-2-enoyl-[acp domain within a fatty acid synthase] + H2O
Mass and charge balanced.
Compounds:
- a (3R)-3-hydroxytetracosanoyl-[acp domain within a fatty acid synthase] (MNXM1134731; metacycM:R-3-hydroxylignoceroyl-TYPE-I-FAS-ACPs), C38H71N3O10PS*2, charge -1, SMILES [*]N[C@@H](COP(=O)([O-])OCC(C)(C)[C@@H](O)C(=O)NCCC(=O)NCCSC(=O)C[C@H](O)CCCCCCCCCCCCCCCCCCCCC)C([*])=O
- a (2E)-tetracos-2-enoyl-[acp domain within a fatty acid synthase] (MNXM1134975; metacycM:trans-delta2-lignoceroyl-TYPE-I-FAS-ACPs), C38H69N3O9PS*2, charge -1, SMILES [*]N[C@@H](COP(=O)([O-])OCC(C)(C)[C@@H](O)C(=O)NCCC(=O)NCCSC(=O)/C=C/CCCCCCCCCCCCCCCCCCCCC)C([*])=O
- H2O (WATER; mnx:WATER), H2O, charge 0, SMILES [H]O[H]
EC numbers: 2.3.1.86 (fatty-acyl-CoA synthase system)

The same reaction in each source database:
- MetaCyc RXN1G-517: a (3R)-3-hydroxytetracosanoyl-[acp domain within a fatty acid synthase] => a (2E)-tetracos-2-enoyl-[acp domain within a fatty acid synthase] + H2O
